Hedgehog signaling pathways in vertebrates-without hedgehog ligand
Hedgehog signaling pathway: A novel target for cancer therapy: Vismodegib, a promising therapeutic option in treatment of basal cell carcinomas. Afroz Abidi. Indian J Pharmacol. 2014 Jan-Feb;46(1):3-12. PMC3912804, F1a

Automatic matches of the figure's words to Homo sapiens gene names (unchecked): PTCH1, SMO, SMOX, BPIFA4P, IK, DYRK3, ADRB2, NR1H4, BFAR, GLI1, SUFU
